# NFX1 (nuclear transcription factor, X-box binding 1)

Organism: Homo sapiens
Source: OmniPath curated transcription factor targets

Targets, with the resources that list them (2):
- TERT (telomerase reverse transcriptase): CollecTRI, ExTRI, GEREDB, KEGG-MEDICUS, SIGNOR; PMID 15371341, 17267499, 18505829, 19369336, 20739528
- HLA-DRA (major histocompatibility complex, class II, DR alpha): CollecTRI, ExTRI, SIGNOR; PMID 7964459
